Pathway figure: NRF2 and Key Transcriptional Targets in Melanoma Redox Manipulation
Paper: NRF2 and Key Transcriptional Targets in Melanoma Redox Manipulation. Evan L. Carpenter, et al. Cancers (Basel). 2022 Mar;14(6):1531. PMC8946769, F2
Text mining of the figure suggests these Homo sapiens genes: KEAP1, CUL3, GCLM, GSR, GCLC, SLC7A11, G6PD, TXN, TXNRD1, NQO1, HMOX1

Caption: Sources of oxidative stress in melanocytes and subsequent activation of the NRF2/KEAP1/ARE-signaling pathway. Endogenous sources of oxidative stress include ROS produced by mitochondrial respiration, melanosomal melanogenesis, and the activity of NOX enzymes as well as RNS produced by NOS enzymes. It should be noted that NOX enzymes are expressed in several subcellular compartments in addition to the plasma membrane, as depicted here. Exogenous sources of oxidative stress include environmental stressors such as UVR and exposure of the skin to pro-oxidant chemical substances. Under normal conditions, there is a consistent low level of NRF2 present that is sequestered in the cytosol by KEAP1. CUL3 can then bind to the NRF2/KEAP1 complex leading to the ubiquitination and subsequent degradation of NRF2. However, under conditions of oxidative stress, there are redox-sensitive cysteine residues on KEAP1 that become modified leading to the release of NRF2. Released NRF2 can then enter the nucleus, bind to AREs, and promote the expression of antioxidant genes. ARE, antioxidant response element; CUL3, E3 ubiquitin ligase cullin-3; GSH, glutathione; KEAP1, kelch-like ECH-associated protein 1; NOS, nitric oxide synthase; NOX, NADPH oxidase; NRF2, nuclear factor erythroid 2-like 2; RNS, reactive nitrogen species; ROS, reactive oxygen species; TRX, thioredoxin; and UVR, ultraviolet radiation.
